A KEGG ortholog group

## Reactions catalysed
Demethyllactenocin + dTDP-L-mycarose <=> Demethylmacrocin + dTDP (R06452)

## Pathways
Biosynthesis of 12-, 14- and 16-membered macrolides (map00522)
Type I polyketide structures (map01052)
Metabolic pathways (map01100)
Biosynthesis of secondary metabolites (map01110)

## Modules
Tylosin biosynthesis, methylmalonyl-CoA + malonyl-CoA => tylactone => tylosin (M00773)

## Functional classification
KEGG Orthology (KO) > Brite Hierarchies > Protein families: metabolism > Polyketide biosynthesis proteins
Enzymes > 2. Transferases > 2.4  Glycosyltransferases > 2.4.1  Hexosyltransferases > 2.4.1.318  this ortholog
Polyketide biosynthesis proteins > Polyketide tailoring proteins > Glycosyltransferase

Name of this ortholog: demethyllactenocin mycarosyltransferase
KEGG ortholog K15994
Symbol: tylCV
EC: 2.4.1.318

## Cross-references
CAZy: GT1

## References
Rawlings BJ. Type I polyketide biosynthesis in bacteria (part B). Nat Prod Rep 18:231-81 (2001) doi:10.1039/B100191O
Bate N et al. The mycarose-biosynthetic genes of Streptomyces fradiae, producer of tylosin. Microbiology 146 ( Pt 1):139-46 (2000) doi:10.1099/00221287-146-1-139
